RDN58-2 (SGD:S000006489)
GO-CAM causal activity model. Organism: Saccharomyces cerevisiae S288C.

Annotated activities:
- RDN58-2 acts in cytoplasmic translation [PMID 10690410]
- RDN58-2 has structural constituent of ribosome [PMID 10690410]
Other statements:
- RDN58-2 (part of cytosolic large ribosomal subunit) [PMID 10690410]